Hydrogen sulfide biosynthesis in Saccharolobus solfataricus (strain ATCC 35092 / DSM 1617 / JCM 11322 / P2) (Sulfolobus solfataricus)

Class: Sulfur metabolism

Member: Carbon disulfide hydrolase, gene SSO1214, UniProt Q97YU3, EC 3.13.1.5
  carbon disulfide + 2 H2O = 2 hydrogen sulfide + CO2 + 2 H(+) [RHEA:38143] PMID:22012399
  Cofactors: Zn(2+)
  Function: Catalyzes the conversion of carbon disulfide into hydrogen sulfide and carbon dioxide, with carbonyl sulfide as an intermediate. Likely plays a key role in sulfur metabolism in S.solfataricus. Does not show carbonic anhydrase activity (hydration of CO(2) to carbonate).
  Evidence for the pathway: experimental (PMID:22012399)
